# MAPK9

Organism: Rattus norvegicus
Source: iPTMnet
Note: the organism is that of the substrates

Substrates (phosphorylation sites) (1):
- Sh3bp5 (SH3-domain binding protein 5): S353 (UniProt); PMID 15158451
